INSYN2A
Organism: Homo sapiens
Identifier: Q6ZSG2
Protein name: Inhibitory synaptic factor 2A

Regulation collected from pathway and interaction resources:
AR (Androgen receptor) regulates transcription of INSYN2A [HTRIdb; PMID 20610535]

Intercellular roles and location: intracellular